Pathway: L-histidine biosynthesis
Organism: Chlorobium chlorochromatii (strain CaD3)

Class: Amino-acid biosynthesis

Sub-pathway: L-histidine from 5-phospho-alpha-D-ribose 1-diphosphate
Step 1 of 9: ATP phosphoribosyltransferase, gene hisG (Cag_0211), UniProt Q3AU36, EC 2.4.2.17
  1-(5-phospho-beta-D-ribosyl)-ATP + diphosphate = 5-phospho-alpha-D-ribose 1-diphosphate + ATP [RHEA:18473]
  Cofactors: Mg(2+)
  Regulation: Feedback inhibited by histidine.
  Location: Cytoplasm
  Function: Catalyzes the condensation of ATP and 5-phosphoribose 1-diphosphate to form N'-(5'-phosphoribosyl)-ATP (PR-ATP). Has a crucial role in the pathway because the rate of histidine biosynthesis seems to be controlled primarily by regulation of HisG enzymatic activity.
  Evidence for the pathway: by sequence model
Step 3 of 9: Phosphoribosyl-AMP cyclohydrolase, gene hisI (Cag_0559), UniProt Q3AT43, EC 3.5.4.19
  1-(5-phospho-beta-D-ribosyl)-5'-AMP + H2O = 1-(5-phospho-beta-D-ribosyl)-5-[(5-phospho-beta-D-ribosylamino)methylideneamino]imidazole-4-carboxamide [RHEA:20049]
  Cofactors: Mg(2+), Zn(2+)
  Location: Cytoplasm
  Evidence for the pathway: by sequence model
Step 4 of 9: 1-(5-phosphoribosyl)-5-[(5-phosphoribosylamino)methylideneamino] imidazole-4-carboxamide isomerase, gene hisA (Cag_0540), UniProt Q3AT62, EC 5.3.1.16
  1-(5-phospho-beta-D-ribosyl)-5-[(5-phospho-beta-D-ribosylamino)methylideneamino]imidazole-4-carboxamide = 5-[(5-phospho-1-deoxy-D-ribulos-1-ylimino)methylamino]-1-(5-phospho-beta-D-ribosyl)imidazole-4-carboxamide [RHEA:15469]
  Location: Cytoplasm
  Evidence for the pathway: by sequence model
Step 5 of 9: Imidazole glycerol phosphate synthase subunit HisF, gene hisF (Cag_0442), UniProt Q3ATG0, EC 4.3.2.10
  5-[(5-phospho-1-deoxy-D-ribulos-1-ylimino)methylamino]-1-(5-phospho-beta-D-ribosyl)imidazole-4-carboxamide + L-glutamine = D-erythro-1-(imidazol-4-yl)glycerol 3-phosphate + 5-amino-1-(5-phospho-beta-D-ribosyl)imidazole-4-carboxamide + L-glutamate + H(+) [RHEA:24793]
  Location: Cytoplasm
  Function: IGPS catalyzes the conversion of PRFAR and glutamine to IGP, AICAR and glutamate. The HisF subunit catalyzes the cyclization activity that produces IGP and AICAR from PRFAR using the ammonia provided by the HisH subunit.
  Evidence for the pathway: by sequence model
Step 5 of 9: Imidazole glycerol phosphate synthase subunit HisH, gene hisH (Cag_0539), UniProt Q3AT63, EC 4.3.2.10, 3.5.1.2
  5-[(5-phospho-1-deoxy-D-ribulos-1-ylimino)methylamino]-1-(5-phospho-beta-D-ribosyl)imidazole-4-carboxamide + L-glutamine = D-erythro-1-(imidazol-4-yl)glycerol 3-phosphate + 5-amino-1-(5-phospho-beta-D-ribosyl)imidazole-4-carboxamide + L-glutamate + H(+) [RHEA:24793]
  L-glutamine + H2O = L-glutamate + NH4(+) [RHEA:15889]
  Location: Cytoplasm
  Function: IGPS catalyzes the conversion of PRFAR and glutamine to IGP, AICAR and glutamate. The HisH subunit catalyzes the hydrolysis of glutamine to glutamate and ammonia as part of the synthesis of IGP and AICAR. The resulting ammonia molecule is channeled to the active site of HisF.
  Evidence for the pathway: by sequence model
Step 6 of 9: Imidazoleglycerol-phosphate dehydratase, gene hisB (Cag_1533), UniProt Q3AQD7, EC 4.2.1.19
  D-erythro-1-(imidazol-4-yl)glycerol 3-phosphate = 3-(imidazol-4-yl)-2-oxopropyl phosphate + H2O [RHEA:11040]
  Location: Cytoplasm
  Evidence for the pathway: by sequence model
Step 7 of 9: Histidinol-phosphate aminotransferase, gene hisC (Cag_1086), UniProt Q3ARM7, EC 2.6.1.9
  L-histidinol phosphate + 2-oxoglutarate = 3-(imidazol-4-yl)-2-oxopropyl phosphate + L-glutamate [RHEA:23744]
  Cofactors: pyridoxal 5'-phosphate
  Evidence for the pathway: by sequence model
Step 9 of 9: Histidinol dehydrogenase, gene hisD (Cag_1289), UniProt Q3AR25, EC 1.1.1.23
  L-histidinol + 2 NAD(+) + H2O = L-histidine + 2 NADH + 3 H(+) [RHEA:20641]
  Cofactors: Zn(2+)
  Function: Catalyzes the sequential NAD-dependent oxidations of L-histidinol to L-histidinaldehyde and then to L-histidine.
  Evidence for the pathway: by sequence model
